Organism: Homo sapiens

Subunits
Histone deacetylase 3 (HDAC3, UniProt O15379), EC 3.5.1.98. Responsible for the deacetylation of lysine residues on the N-terminal part of the core histones (H2A, H2B, H3 and H4). Histone deacetylation gives a tag for epigenetic repression and plays an important role in transcriptional regulation, cell cycle progression and developmental events. Histone deacetylases act via the formation of large multiprotein complexes. Probably participates in the regulation of transcription through its binding to the zinc-finger transcription factor YY1; increases YY1 repression activity. Required to repress transcription of the POU1F1 transcription factor
Nuclear receptor corepressor 2 (NCOR2, UniProt Q9Y618). Mediates the transcriptional repression activity of some nuclear receptors by promoting chromatin condensation, thus preventing access of the basal transcription. Isoform 1 and isoform 5 have different affinities for different nuclear receptors
F-box-like/WD repeat-containing protein TBL1X (TBL1X, UniProt O60907). F-box-like protein involved in the recruitment of the ubiquitin/19S proteasome complex to nuclear receptor-regulated transcription units. Plays an essential role in transcription activation mediated by nuclear receptors. Probably acts as integral component of corepressor complexes that mediates the recruitment of the 19S proteasome complex, leading to the subsequent proteasomal degradation of transcription repressor complexes, thereby allowing cofactor exchange.

Enzyme or complex: SMRT core complex